Participants:
- 2,4,5-trichlorocyclohexa-2,5-dien-1-ol: CHEBI:28989; formula C6H5Cl3O, charge 0; SMILES OC1C=C(Cl)C(Cl)C=C1Cl
- H2O [water]: CHEBI:15377; formula H2O, charge 0; SMILES O
- 2,5-dichlorocyclohexa-2,5-dien-1,4-diol [2,5-dichloro-2,5-cyclohexadiene-1,4-diol]: CHEBI:28975; formula C6H6Cl2O2, charge 0; SMILES OC1C=C(Cl)C(O)C=C1Cl
- chloride: CHEBI:17996; formula Cl, charge -1; SMILES [Cl-]
- H(+) [hydron]: CHEBI:15378; formula H, charge 1; SMILES [H+]
Reaction SMILES (left to right): OC1C=C(Cl)C(Cl)C=C1Cl.[H]O[H]>>OC1C=C(Cl)C(O)C=C1Cl.[Cl-].[H+]
Status: approved, chemically balanced.

Literature: PMID:7691794

These participants make up RHEA:56624: 2,4,5-trichlorocyclohexa-2,5-dien-1-ol + H2O = 2,5-dichlorocyclohexa-2,5-dien-1,4-diol + chloride + H(+)
Cross-references: MetaCyc LINB2-RXN; KEGG R05370
